Organism: Acinetobacter baumannii (strain ATCC 17978 / DSM 105126 / CIP 53.77 / LMG 1025 / NCDC KC755 / 5377)

Sub-pathway: UDP from UMP (UMPK route)
Step 1 of 1: Uridylate kinase, gene pyrH (A1S_1975), UniProt A3M658, EC 2.7.4.22
  UMP + ATP = UDP + ADP [RHEA:24400]
  Regulation: Inhibited by UTP.
  Location: Cytoplasm
  Function: Catalyzes the reversible phosphorylation of UMP to UDP.
  Evidence for the pathway: by sequence model

Sub-pathway: CTP from UDP
Step 2 of 2: CTP synthase, gene pyrG (A1S_1900), UniProt A3M5Y3, EC 6.3.4.2
  UTP + L-glutamine + ATP + H2O = CTP + L-glutamate + ADP + phosphate + 2 H(+) [RHEA:26426]
  L-glutamine + H2O = L-glutamate + NH4(+) [RHEA:15889]
  UTP + NH4(+) + ATP = CTP + ADP + phosphate + 2 H(+) [RHEA:16597]
  Regulation: Allosterically activated by GTP, when glutamine is the substrate; GTP has no effect on the reaction when ammonia is the substrate. The allosteric effector GTP functions by stabilizing the protein conformation that binds the tetrahedral intermediate(s) formed during glutamine hydrolysis. Inhibited by the product CTP, via allosteric rather than competitive inhibition.
  Evidence for the pathway: by sequence model

Pathway: CTP biosynthesis via de novo pathway (pyrimidine metabolism) in Acinetobacter baumannii (strain ATCC 17978 / DSM 105126 / CIP 53.77 / LMG 1025 / NCDC KC755 / 5377).
